O-Feruloylgalactarate (cpd02020) in ModelSEED biochemistry

formula C16H16O11, charge -2, mass 384.0; SMILES COc1cc(/C=C/C(=O)O[C@@H](C(=O)[O-])[C@@H](O)[C@@H](O)[C@H](O)C(=O)[O-])ccc1O; InChIKey JZRAOXRUPYISEN-MOEPPVLCSA-L

Synonyms: 2'-(E)-O-Feruloylgalactaric acid; 2'-(E)-O-feruloylgalactaric acid; 2-O-[(2E)-3-(4-hydroxy-3-methoxyphenyl)prop-2-enoyl]-D-galactarate; 2-O-[(E)-feruloyl]-D-galactarate; O-Feruloylgalactaric acid; O-feruloylgalactaric acid

KEGG C03156; MetaCyc CPD-413; ChEBI 58901

Formed in:
- Feruloyl-CoA + Mucic acid <=> CoA + O-Feruloylgalactarate (rxn02646, EC 2.3.1.130)
- Feruloyl-CoA + D-Mucic acid <=> CoA + O-Feruloylgalactarate (rxn39415, EC 2.3.1.130)